Drug: Simethicone (USP)
KEGG drug D05841
Also called: Gas-X (TN)

Properties:
Formula: C4H12Si(C2H6OSi)n. SiO2

Efficacy:
Antiflatulent

Classification:
Rx-to-OTC switch list in the USA [br08315.html]

Comment:
Component of Sonorx (TN)

Cross-references:
CAS: 8050-81-5
PubChem: 47207502
